Fenfluramine hydrochloride (JAN/USAN)
KEGG drug D04148
Also called: Fintepla (TN); Pondimin (TN)

[Properties]
  Formula: C12H16F3N. HCl
  Exact mass: 267.1002
  Mol weight: 267.72

[Efficacy]
  Antiepileptic, Appetite suppressant

[Diseases]
  Dravet syndrome
  Lennox-Gastaut syndrome

[Targets]
  SLC6A4 (HTT)
  HTR1D
  HTR2A
  HTR2C
  SIGMAR1

[Pathways of the targets]
  Neuroactive ligand-receptor interaction (hsa04080)
  Serotonergic synapse (hsa04726)
  Pathways of neurodegeneration - multiple diseases (hsa05022)

[Metabolism]
  Enzyme: CYP1A2, CYP2B6, CYP2D6; CYP2C9, CYP2C19, CYP3A4, CYP3A5

[Class]
  Gastrointestinal agent
  DG01705  Anoretic
  DG01704  Phenethylamine anorexic
  Metabolizing enzyme substrate
  DG01892  CYP1A2 substrate
  DG02919  CYP2B6 substrate
  DG01642  CYP2C9 substrate
  DG01639  CYP2C19 substrate
  DG01644  CYP2D6 substrate
  DG01633  CYP3A/CYP3A4 substrate
  DG02913  CYP3A4 substrate
  DG02925  CYP3A5 substrate

[Classification]
  Anatomical Therapeutic Chemical (ATC) classification > A ALIMENTARY TRACT AND METABOLISM > A08 ANTIOBESITY PREPARATIONS, EXCL. DIET PRODUCTS > A08A ANTIOBESITY PREPARATIONS, EXCL. DIET PRODUCTS > A08AA Centrally acting antiobesity products > A08AA02 Fenfluramine
  Anatomical Therapeutic Chemical (ATC) classification > N NERVOUS SYSTEM > N03 ANTIEPILEPTICS > N03A ANTIEPILEPTICS > N03AX Other antiepileptics > N03AX26 Fenfluramine
  Therapeutic category of drugs in Japan > 1  Agents affecting nervous system and sensory organs > 11  Agents affecting central nervous system > 113  Antiepileptics > 1139  Others
  Drug groups > Gastrointestinal agent > DG01705  Anoretic > DG01704  Phenethylamine anorexic > DG00103  Fenfluramine
  Drug groups > Metabolizing enzyme substrate > DG01892  CYP1A2 substrate > DG00103  Fenfluramine
  Drug groups > Metabolizing enzyme substrate > DG02919  CYP2B6 substrate > DG00103  Fenfluramine
  Drug groups > Metabolizing enzyme substrate > DG01642  CYP2C9 substrate > DG00103  Fenfluramine
  Drug groups > Metabolizing enzyme substrate > DG01639  CYP2C19 substrate > DG00103  Fenfluramine
  Drug groups > Metabolizing enzyme substrate > DG01644  CYP2D6 substrate > DG00103  Fenfluramine
  Drug groups > Metabolizing enzyme substrate > DG01633  CYP3A/CYP3A4 substrate > DG02913  CYP3A4 substrate > DG00103  Fenfluramine
  Drug groups > Metabolizing enzyme substrate > DG02925  CYP3A5 substrate > DG00103  Fenfluramine
  Target-based classification of drugs > G Protein-coupled receptors > Rhodopsin family > Serotonin > HTR1D
  Target-based classification of drugs > G Protein-coupled receptors > Rhodopsin family > Serotonin > HTR2A
  Target-based classification of drugs > G Protein-coupled receptors > Rhodopsin family > Serotonin > HTR2C
  Target-based classification of drugs > Transporters > Solute carrier family > SLC6 > SLC6A4 (HTT)
  Target-based classification of drugs > Transporters > Other transporters > Auxiliary transport proteins (TC:8.A) > SIGMAR1
  New drug approvals in Europe [br08329.html] > European public assessment reports (EPAR) authorised medicine
  New drug approvals in Japan [br08318.html] > Drugs with new active ingredients
  New drug approvals in the USA, Europe and Japan [br08328.html] > Approval dates by FDA, EMA and PMDA
  Drug metabolizing enzymes and transporters [br08309.html] > Drug metabolizing enzymes

[Comment]
  Therapeutic category: 1139
  ATC code: A08AA02 N03AX26
  Chemical structure group: DG00103
  Product (DG00103): D04148<JP/US>

[Cross-references]
  CAS: 404-82-0
  PubChem: 47206095
  ChEBI: 59729
  LigandBox: D04148
  J-GLOBAL: J349.650C
